Alanine and Aspartate Metabolism in Escherichia coli DH5[alpha]
Subsystem of iEC1368_DH5a, a genome-scale metabolic model of Escherichia coli DH5[alpha]. It holds 10 reactions and 13 genes.
The model file names no subsystems; reactions are grouped by the subsystem or pathway that their identifiers have in BiGG, VMH, KEGG or MetaCyc, so a group may be only a fragment of its pathway.

1. L-alanine transaminase, EC 2.6.1.2
   2-Oxoglutarate + L-Alanine <=> L-Glutamate + Pyruvate  (cytosol)
   Genes: AlaA [locus_920] or AlaC [locus_825]

2. Aspartate transaminase, EC 2.6.1.1
   2-Oxoglutarate + L-Aspartate <=> L-Glutamate + Oxaloacetate  (cytosol)
   Genes: AspC [locus_223]

3. Alanine racemase, EC 5.1.1.1
   L-Alanine <=> D-Alanine  (cytosol)
   Genes: DadX [locus_3035] or Alr [locus_1072]

4. D-Amino acid dehydrogenase, EC 1.4.99.1
   D-Alanine + FAD + H2O => FADH2 + Ammonium + Pyruvate  (cytosol)
   Genes: DadA [locus_3034]

5. L-asparaginase, EC 3.5.1.38, 3.5.5.4, 3.5.1.1
   L-Asparagine + H2O => L-Aspartate + Ammonium  (periplasm)
   Genes: AnsB [locus_2218]

6. Valine-pyruvate aminotransferase, EC 2.6.1.66
   3-Methyl-2-oxobutanoate + L-Alanine => Pyruvate + L-Valine  (cytosol)
   Genes: AvtA [locus_2977]

7. L-asparaginase, EC 3.5.1.38, 3.5.5.4, 3.5.1.1
   L-Asparagine + H2O => L-Aspartate + Ammonium  (cytosol)
   Genes: AnsA [locus_619] or IaaA [locus_120]

8. Asparagine synthase (glutamine-hydrolysing), EC 6.3.5.4
   L-Aspartate + ATP + L-Glutamine + H2O => AMP + L-Asparagine + L-Glutamate + H+ + Diphosphate  (cytosol)
   Genes: AsnB [locus_3861]

9. Asparagine synthetase, EC 6.3.1.1, 6.3.5.4
   L-Aspartate + ATP + Ammonium => AMP + L-Asparagine + H+ + Diphosphate  (cytosol)
   Genes: AsnA [locus_1804]

10. L-aspartase, EC 4.3.1.1
   L-Aspartate => Fumarate + Ammonium  (cytosol)
   Genes: AspA [locus_1170]

Genes: AlaA, AlaC, DadX, Alr, AnsA, IaaA, AnsB, AsnB, AsnA, AspA, AspC, DadA, AvtA